A KEGG ortholog group

Reactions catalysed
Acyl-[acyl-carrier protein] + NADP+ <=> trans-2,3-Dehydroacyl-[acyl-carrier protein] + NADPH + H+ (R01404)
Butyryl-[acp] + NADP+ <=> But-2-enoyl-[acyl-carrier protein] + NADPH + H+ (R04430)
Dodecanoyl-[acyl-carrier protein] + NADP+ <=> trans-Dodec-2-enoyl-[acp] + NADPH + H+ (R04725)
Hexanoyl-[acp] + NADP+ <=> trans-Hex-2-enoyl-[acp] + NADPH + H+ (R04956)
Octanoyl-[acp] + NADP+ <=> trans-Oct-2-enoyl-[acp] + NADPH + H+ (R04959)
Decanoyl-[acp] + NADP+ <=> trans-Dec-2-enoyl-[acp] + NADPH + H+ (R04962)
Tetradecanoyl-[acp] + NADP+ <=> trans-Tetradec-2-enoyl-[acp] + NADPH + H+ (R04967)
Hexadecanoyl-[acp] + NADP+ <=> trans-Hexadec-2-enoyl-[acp] + NADPH + H+ (R04970)

Pathways
Fatty acid biosynthesis (map00061)
Metabolic pathways (map01100)
Fatty acid metabolism (map01212)

Modules
Fatty acid biosynthesis, elongation (M00083)

Functional classification
KEGG Orthology (KO) > Brite Hierarchies > Protein families: metabolism > Lipid biosynthesis proteins
Enzymes > 1. Oxidoreductases > 1.3  Acting on the CH-CH group of donors > 1.3.1  With NAD+ or NADP+ as acceptor > 1.3.1.104  enoyl-[acyl-carrier-protein] reductase (NADPH)
Lipid biosynthesis proteins > Fatty acid synthase > Component type

This ortholog is enoyl-[acyl-carrier protein] reductase III.
KEGG ortholog K10780
Symbol: fabL
EC: 1.3.1.104

Genes in model organisms
Bacillus subtilis subsp. subtilis 168: fabL

Cross-references
COG: COG1028

References
Heath RJ et al. The enoyl-[acyl-carrier-protein] reductases FabI and FabL from Bacillus subtilis. J Biol Chem 275:40128-33 (2000) doi:10.1074/jbc.M005611200
